# EVI5
Organism: Homo sapiens
Identifier: O60447
Protein name: Ecotropic viral integration site 5 protein homolog

Regulation collected from pathway and interaction resources:
- PLK1 (Serine/threonine-protein kinase PLK1) inhibits EVI5 [HINT, IntAct, PhosphoPoint, SPIKE; PMID 16439210, 26496610]
- AR (Androgen receptor) regulates transcription of EVI5 [HTRIdb; PMID 20610535]
- FOXP3 (Forkhead box protein P3) regulates transcription of EVI5 [HTRIdb; PMID 20554955]
- hsa-miR-135b-5p targets the mRNA of EVI5 [miRTarBase; PMID 25537516]
- Binding partners, no direction known: MB21D2 [HINT, HuRI, IntAct; PMID 33961781, 32296183]; RAB11A [DIP, HINT, IntAct; PMID 17229837, 26496610, 35271311]; REP15 [HINT, HuRI, IntAct; PMID 33961781, 32296183]

Intercellular roles and location: intracellular, transmembrane